Target: NBPF4
Organism: Homo sapiens
Identifier: Q96M43
Protein name: NBPF family member NBPF4

Regulation collected from pathway and interaction resources:
1. E2F4 (Transcription factor E2F4) regulates transcription of NBPF4 [HTRIdb; PMID 17531812]
2. ESR1 (Estrogen receptor) induces transcription of NBPF4 [DoRothEA-A, HTRI, HTRIdb, PAZAR, DoRothEA confidence A; PMID 19376833]
3. ESR2 (Estrogen receptor beta) induces transcription of NBPF4 [HTRI, HTRIdb, DoRothEA confidence D; PMID 19376833]

Intercellular roles and location: intracellular